TRPC5 (transient receptor potential cation channel subfamily C member 5)
Homo sapiens, PhosphoSitePlus regulatory sites

Protein type: Channel, cation; Membrane protein, integral; Membrane protein, multi-pass
UniProt: Q9UL62

Modified sites with a known effect (2):
- S794 phosphorylation: SGGARAKsKSVSFNL | function: intracellular localization; activity, inhibited | process: signaling pathway regulation | PMID 21734191
- S796 phosphorylation: GARAKSKsVSFNLGC | function: intracellular localization; activity, inhibited | process: signaling pathway regulation | PMID 21734191
